MNXR193625: reaction in the MetaNetX namespace

Reaction: a reduced two electron carrier + 5-(3-carboxy-3-oxoprop-1-en-1-yl)-4-hydroxy-6-oxo-1,6-dihydropyridine-2-carboxylate = 5-(3'-carboxy-3'-oxopropyl)-4,6-dihydroxypicolinate + Acceptor
Not balanced or not checked.
EC numbers: 1.3.1

The same reaction in each source database:
- MetaCyc RXN-22056: 5-(3-carboxy-3-oxopropyl)-4,6-dihydroxypyridine-2-carboxylate + an oxidized electron carrier <= 5-(3-carboxy-3-oxopropenyl)-4,6-dihydroxypyridine-2-carboxylate + a reduced two electron carrier
